Organism: Homo sapiens
Source: UniProt keyword, keyword

Members (7):
1. C5, C6, C7, C8A, C8B, C8G, C9

Category: Membrane attack complex